EIF3A (Homo sapiens): relations recorded in PhosphoSitePlus

EIF3A has its phosphorylation controlled by PRKCB [PMID 17322308, 21406692, 21983960, 30012863].